Desloratadine Drug Metabolism (PW132530)

Organism: Homo sapiens
Category: Metabolic

Description
Desloratadine is a drug that is not metabolized by the human body as determined by current research and biotransformer analysis. Desloratadine passes through the liver and is then excreted from the body mainly through the kidney.

Proteins
Solute carrier organic anion transporter family member 1B1 (SLCO1B1, Q9Y6L6)

Compounds and other labels in the diagram
Desloratadine; Liver

References
PMID 29126136